Source: MetaCyc pathway diagram

Processes:
1. O2 + trp => N-formylkynurenine
   catalysed by: AcmG; IDO; tryptophan dioxygenase (needs or is activated by L-ascorbate, heme b) (inhibited by 3-hydroxyanthranilate, 3-hydroxy-L-kynurenine, hydrogen cyanide, actinomycin D); tryptophan 2,3-dioxygenase; tryptophan dioxygenase (needs or is activated by heme b, α-methyltryptophan) (inhibited by indole-3-propanoate, hydroxylamine, 5-hydroxy-L-tryptophan, tryptamine, indole, azide, hydrogen cyanide, CO); tryptophan dioxygenase (needs or is activated by Cu2+, heme b) (inhibited by CO, hydrogen cyanide); KynA
2. N-formylkynurenine + H2O => H+ + formate + L-kynurenine
   catalysed by: KynB (inhibited by EDTA); AcmF; arylformamidase; kynurenine formamidase II (inhibited by sulfite, fluoride, Zn2+, dithionite, arsenate, Hg2+, Ag+, Cu2+); kynurenine formamidase I (inhibited by Hg2+, arsenate, Ag+, Cu2+, sulfite, fluoride, Zn2+, dithionite)
3. NADPH + H+ + L-kynurenine + O2 => NADP+ + 3-hydroxy-L-kynurenine + H2O
   catalysed by: kynurenine 3-monooxygenase [mitochondrial outer membrane] (needs or is activated by FAD [mitochondrial outer membrane]) (inhibited by (3-nitrobenzoyl)alanine [mitochondrial outer membrane], PLP [mitochondrial outer membrane], chloride [mitochondrial outer membrane]); kynurenine 3-monooxygenase; SibC
4. 3-hydroxy-L-kynurenine + H2O => ala + 3-hydroxyanthranilate + H+
   catalysed by: kynureninase
5. 3-hydroxyanthranilate + O2 => aminocarboxymuconate semialdehyde + H+
   catalysed by: 3-HAO (needs or is activated by Fe2+) (inhibited by 3-hydroxybenzoate, Cd2+, Zn2+); NbaC (needs or is activated by Fe2+) (inhibited by Cu2+, Zn2+, Cd2+); NbaC; BNA1; 3-hydroxyanthranilate 3,4-dioxygenase
6. aminocarboxymuconate semialdehyde => quinolinate + H2O
7. quinolinate + PRPP + 2 H+ => NaMN + diphosphate + CO2
   catalysed by: quinolinate phosphoribosyltransferase (decarboxylating); quinolinate phosphoribosyltransferase (decarboxylating) (needs or is activated by Mg2+) (inhibited by picolinate); quinolinate phosphoribosyltransferase (decarboxylating) [chloroplast]; quinolinate phosphoribosyl transferase (decarboxylating); nicotinate-nucleotide pyrophosphorylase [carboxylating]
8. ATP + NaMN + H+ => diphosphate + nicotinate adenine dinucleotide
   catalysed by: nicotinamide mononucleotide adenylyltransferase 1; NadD (needs or is activated by K+, Mg2+); nicotinate nucleotide adenylyltransferase (needs or is activated by Ni2+) (inhibited by Hg2+); nicotinate mononucleotide adenylyltransferase; nicotinamide mononucleotide adenylyltransferase 2; PNAT-3; nicotinamide mononucleotide adenylyltransferase [multifunctional]
9. H2O + ATP + nicotinate adenine dinucleotide + gln => diphosphate + glu + H+ + AMP + NAD+
   catalysed by: glutamine-dependent NAD synthase; NAD synthetase (glutamine dependent); NadE; glutamine-dependent NAD(+) synthetase

This is the pathway NAD de novo biosynthesis II (from tryptophan)

Identifier: NADSYN-PWY
